Pathway: beta-D-glucan degradation
Organism: Caldicellulosiruptor owensensis (strain ATCC 700167 / DSM 13100 / OL)

Class: Glycan metabolism

Member: Multifunctional glycoside hydrolase, gene Calow_0296, UniProt E4Q361, EC 3.2.1.21, 3.2.1.23, 3.2.1.37, 3.2.1.74, 3.2.1.91
  Hydrolysis of terminal, non-reducing beta-D-glucosyl residues with release of beta-D-glucose. PMID:27141233
  Hydrolysis of terminal non-reducing beta-D-galactose residues in beta-D-galactosides. PMID:27141233
  Hydrolysis of (1->4)-beta-D-xylans, to remove successive D-xylose residues from the non-reducing termini. PMID:27141233
  Hydrolysis of (1->4)-linkages in (1->4)-beta-D-glucans, to remove successive glucose units. PMID:27141233
  Hydrolysis of (1->4)-beta-D-glucosidic linkages in cellulose and cellotetraose, releasing cellobiose from the non-reducing ends of the chains. PMID:27141233
  Regulation: Slight activation by Mn(2+), Ni(2+) and K(+). Slight inhibition by Fe(3+), Zn(2+), Co(2+), Mg(2+), Cu(2+), Na(+) and NH4(+).
  Evidence for the pathway: experimental (PMID:27141233)
